Organism: Homo sapiens
Source: OmniPath curated transcription factor targets

Targets, with the resources that list them (1):
- SETD2 (SET domain containing 2, histone lysine methyltransferase): KEGG

Transcription factor: PFKL (phosphofructokinase, liver type)
